Curated chemical-gene interactions, Comparative Toxicogenomics Database
Organism: Salmo salar

Effects on cell and tissue processes:
- [Dichlorodiphenyl Dichloroethylene affects lipid metabolic process] which results in increased abundance of the compound, in Hepatocytes, Cells, Cultured (PMID 29148584)

Compound: gamma-butyrobetaine (MeSH C002889)
